A compound

[Properties]
* Formula: C19H14O3
* Exact mass: 290.0943
* Mol weight: 290.3127

This compound is Aurin.
KEGG compound C14213

[Cross-references]
* CAS: 603-45-2
* PubChem: 7847023
* ChEBI: 34544
* NIKKAJI: J9.443I
